MNXR97298: Omega-3 desaturase (18:1(9Z)/16:3(7Z,10Z,13Z)) (DGDG)

Reaction: Digalactosyldiacylglycerol (1-(9Z)-octadecenoyl,2-(7Z,10Z)-hexadecadienoyl, 18:1(9Z)/16:2(7Z,10Z)) + an oxidized ferredoxin [iron-sulfur] cluster + O2 + 4 NADPH = Digalactosyldiacylglycerol (1-(9Z)-octadecenoyl,2-(7Z,10Z,13Z)-hexadecatrienoyl, 18:1(9Z)/16:3(7Z,10Z,13Z)) + a reduced ferredoxin [iron-sulfur] cluster + 4 NADP(+) + 2 H2O
Not balanced or not checked.
Compounds:
- Digalactosyldiacylglycerol (1-(9Z)-octadecenoyl,2-(7Z,10Z)-hexadecadienoyl, 18:1(9Z)/16:2(7Z,10Z)) (MNXM146145; biggM:dgdg1819Z1627Z10Z)
- an oxidized ferredoxin [iron-sulfur] cluster (MNXM178; metacycM:Oxidized-ferredoxins), Fe2S2*8, charge 2, SMILES [*][*][Fe+3]1([*][*])[S-2][Fe+3]([*][*])([*][*])[S-2]1
- O2 (MNXM735438; chebi:15379), O2, charge 0, SMILES O=O
- NADPH (MNXM738702; chebi:57783), C21H26N7O17P3, charge -4, SMILES NC(=O)C1=CN([C@@H]2O[C@H](COP(=O)([O-])OP(=O)([O-])OC[C@H]3O[C@@H](N4C=NC5=C4N=CN=C5N)[C@H](OP(=O)([O-])[O-])[C@@H]3O)[C@@H](O)[C@H]2O)C=CC1
- Digalactosyldiacylglycerol (1-(9Z)-octadecenoyl,2-(7Z,10Z,13Z)-hexadecatrienoyl, 18:1(9Z)/16:3(7Z,10Z,13Z)) (MNXM146383; biggM:dgdg1819Z1637Z10Z13Z)
- a reduced ferredoxin [iron-sulfur] cluster (MNXM169; metacycM:Reduced-ferredoxins), Fe2S2*8, charge 1, SMILES [*][*][Fe+2]1([*][*])[S-2][Fe+3]([*][*])([*][*])[S-2]1
- NADP(+) (MNXM5; chebi:58349), C21H25N7O17P3, charge -3, SMILES NC(=O)C1=CC=C[N+]([C@@H]2O[C@H](COP(=O)([O-])OP(=O)([O-])OC[C@H]3O[C@@H](N4C=NC5=C4N=CN=C5N)[C@H](OP(=O)([O-])[O-])[C@@H]3O)[C@@H](O)[C@H]2O)=C1
- H2O (WATER; mnx:WATER), H2O, charge 0, SMILES [H]O[H]

The same reaction in each source database:
- BiGG DGDGW3DS1819Z1637Z10Z13Z (Omega-3 desaturase (18:1(9Z)/16:3(7Z,10Z,13Z)) (DGDG)): Digalactosyldiacylglycerol (1-(9Z)-octadecenoyl,2-(7Z,10Z,13Z)-hexadecatrienoyl, 18:1(9Z)/16:3(7Z,10Z,13Z)) + Reduced ferredoxin + 2 H2O H2O + 4 Nicotinamide adenine dinucleotide phosphate = Digalactosyldiacylglycerol (1-(9Z)-octadecenoyl,2-(7Z,10Z)-hexadecadienoyl, 18:1(9Z)/16:2(7Z,10Z)) + Oxidized ferredoxin + 4 Nicotinamide adenine dinucleotide phosphate - reduced + O2 O2
- ModelSEED rxn34916 (omega-3 desaturase (18:1(9Z)/16:3(7Z,10Z,13Z)) (DGDG); R_DGDGW3DS1819Z1637Z10Z13Z): 4 NADPH + O2 + Oxidizedferredoxin + Digalactosyldiacylglycerol (1-(9Z)-octadecenoyl,2-(7Z,10Z)-hexadecadienoyl, 18:1(9Z)/16:2(7Z,10Z)) = 2 H2O + 4 NADP + Reducedferredoxin + Digalactosyldiacylglycerol (1-(9Z)-octadecenoyl,2-(7Z,10Z,13Z)-hexadecatrienoyl, 18:1(9Z)/16:3(7Z,10Z,13Z))
